VAV1 (Homo sapiens): relations recorded in PhosphoSitePlus

VAV1 has its phosphorylation controlled by ABL1 [PMID 10636924, 12881521, 15699036, 15708849, 16285729, 17050525 and 12 more]; LCK [PMID 1381360, 8627172, 9047237, 9438848, 9799234, 9822663 and 18 more].
VAV1 has its state changed by LCK [PMID 1374684, 1381348, 1381360, 2466336, 2833705, 7543144 and 160 more].